Automatic matches of the figure's words to Homo sapiens gene names (unchecked): CD4, IFNG, STAT4, GATA3, AHR, STAT6, STAT3, IL10, FOXP3
Automatic matches of the figure's words to Mus musculus gene names (unchecked): Cd4, Ifng, Stat4, Gata3, Ahr, Stat6, Stat3, Il10, Foxp3, act

Caption: T cell differentiation proceeds along distinct pathways following antigen presentation by DCs. Depending on the cytokines that are produced by the DC during naïve T cell activation, expression of specific transcription factors are upregulated that control T cell differentiation. Other pathways of T cell differentiation are counter-regulated by the presence of cytokines that drive a specific pathway. This assures the development of immune responses that are optimized for clearing the infectious agent that initiated the response. Inducible regulatory T cells (iTreg) develop under conditions where the cytokines that drive other pathways are not produced or co-stimulation by DCs is deficient. The iTreg pathway is enhanced by exposure of CD4+ T cells to TCDD (,)
Paper: AHR-Mediated Immunomodulation: The Role of Altered Gene Transcription. Nancy I. Kerkvliet. Biochem Pharmacol. ;77(4):746-760. PMC2662368, F2
Pathway figure: T cell differentiation proceeds along distinct pathways following antigen presentation by DCs
